Curated chemical-gene interactions, Comparative Toxicogenomics Database (part 1 of 2)
Organism: Homo sapiens

The compound results in increased expression of protein:
- ABCB1, ABCC2, ABCG2 (PMID 20457140)
- BAX, CDKN1A (PMID 23376119)
- CAT (PMID 16273129)
- TP53 (PMID 12698201)
- TREX1 (PMID 23578789)

The compound results in decreased expression of mRNA:
- BCL2, BCL2L12, FAS (PMID 17132110)
- EGFR (PMID 15923621)
- MGMT (PMID 18492797)
- TOP2A (PMID 16026610)

The compound results in decreased expression of protein:
- CCNE1, EGFR, PCNA (PMID 15923621)
- HIF1A, VEGFA (PMID 15930297)
- CCNB1 (PMID 23376119)

The compound results in increased expression of mRNA:
- MIR135B, MIR196B (PMID 27570640)
- CDKN1A (PMID 25667043)
- TREX1 (PMID 23578789)

The compound results in increased cleavage of protein:
- CASP2 (PMID 19812371)
- CTNNB1 (PMID 20457140)
- PARP1 (PMID 25667043)

The compound results in increased activity of protein:
- CASP3 (PMID 19812371)
- CASP8 (PMID 20457140)
- TP53 (PMID 12698201)

The compound results in increased phosphorylation of protein:
- H2AX (PMID 16432175)
- JUN (PMID 23578789)
- TP53 (PMID 25667043)

The compound results in decreased phosphorylation of protein:
- EGFR (PMID 15923621)

The compound results in increased expression of protein modified form:
- H2AX (PMID 23376119)

The compound results in decreased activity of protein:
- TOP1 (PMID 23376119)

The compound affects the activity of protein:
- TP53 (PMID 35435491)

The compound results in decreased expression of protein alternative form:
- TP63 (PMID 23376119)

The compound results in increased expression of protein alternative form:
- TP63 (PMID 23376119)

Interactions in context:
- [chrysin results in decreased activity of ABCB1 protein] which results in decreased export of the compound (PMID 20457140)
- [Verapamil results in decreased activity of ABCB1 protein] which results in decreased export of the compound (PMID 20457140)
- [chrysin results in decreased activity of ABCC2 protein] which results in decreased export of the compound (PMID 20457140)
- [verlukast results in decreased activity of ABCC2 protein] which results in decreased export of the compound (PMID 20457140)
- ABCD3 protein affects the susceptibility to the compound (PMID 16217747)
- ABCG2 protein affects the export of the compound (PMID 15695404)
- ABCG2 protein affects the transport of the compound (PMID 15875186, 17032904)
- ABCG2 protein results in decreased susceptibility to the compound (PMID 10606239, 18829547, 25058526)
- ABCG2 protein results in increased export of the compound (PMID 10606239)
- ABCG2 protein results in increased susceptibility to the compound (PMID 16954373)
- ABCG2 protein results in increased transport of the compound (PMID 17032904)
- ABCG2 results in decreased susceptibility to the compound (PMID 19232821)
- [chrysin results in decreased activity of ABCG2 protein] which results in decreased export of the compound (PMID 20457140)
- Lapatinib inhibits the reaction [ABCG2 protein results in decreased susceptibility to the compound] (PMID 18829547)
- Protons promotes the reaction [ABCG2 protein results in increased transport of the compound] (PMID 17032904)
- Sunitinib inhibits the reaction [ABCG2 results in decreased susceptibility to the compound] (PMID 19232821)
- tryptoquivaline inhibits the reaction [ABCG2 protein results in decreased susceptibility to the compound] (PMID 25058526)
- [tryptoquivaline results in decreased activity of ABCG2 protein] which results in decreased export of the compound (PMID 20457140)
- ACAT2 protein affects the susceptibility to the compound (PMID 16217747)
- ACSL3 protein affects the susceptibility to the compound (PMID 16217747)
- ACTG2 protein affects the susceptibility to the compound (PMID 16217747)
- ADAMTS1 protein affects the susceptibility to the compound (PMID 16217747)
- ADD3 protein affects the susceptibility to the compound (PMID 16217747)
- AKT3 protein affects the susceptibility to the compound (PMID 16217747)
- ALAD protein affects the susceptibility to the compound (PMID 16217747)
- ANKRD10 protein affects the susceptibility to the compound (PMID 16217747)
- ANP32A protein affects the susceptibility to the compound (PMID 16217747)
- AOX1 protein affects the susceptibility to the compound (PMID 16217747)
- AP5M1 protein affects the susceptibility to the compound (PMID 16217747)
- APOBEC3C protein affects the susceptibility to the compound (PMID 16217747)
- the compound inhibits the reaction [Metribolone results in increased activity of AR protein] (PMID 30818834)
- ARGLU1 protein affects the susceptibility to the compound (PMID 16217747)
- ASS1 protein affects the susceptibility to the compound (PMID 16217747)
- AUTS2 protein affects the susceptibility to the compound (PMID 16217747)
- [N-(oxo-5,6-dihydrophenanthridin-2-yl)-N,N-dimethylacetamide hydrochloride co-treated with the compound] promotes the reaction [TP53 protein binds to BAX promoter] (PMID 25667043)
- [N-(oxo-5,6-dihydrophenanthridin-2-yl)-N,N-dimethylacetamide hydrochloride co-treated with the compound] results in increased expression of BAX protein (PMID 25667043)
- TP53 protein promotes the reaction [[N-(oxo-5,6-dihydrophenanthridin-2-yl)-N,N-dimethylacetamide hydrochloride co-treated with the compound] results in increased expression of BAX protein] (PMID 25667043)
- [TP63 protein alternative form co-treated with TP53 protein] promotes the reaction [[N-(oxo-5,6-dihydrophenanthridin-2-yl)-N,N-dimethylacetamide hydrochloride co-treated with the compound] results in increased expression of BAX protein] (PMID 25667043)
- TP63 protein alternative form promotes the reaction [[N-(oxo-5,6-dihydrophenanthridin-2-yl)-N,N-dimethylacetamide hydrochloride co-treated with the compound] results in increased expression of BAX protein] (PMID 25667043)
- BCKDHA protein affects the susceptibility to the compound (PMID 16217747)
- BID protein affects the susceptibility to the compound (PMID 16217747)
- BIRC2 protein affects the susceptibility to the compound (PMID 16217747)
- benzyloxycarbonylleucyl-leucyl-leucine aldehyde inhibits the reaction [[pifithrin co-treated with the compound] results in increased degradation of BIRC5 protein] (PMID 19812371)
- [the compound co-treated with pifithrin] results in increased degradation of BIRC5 protein (PMID 19812371)
- BOP1 protein affects the susceptibility to the compound (PMID 16217747)
- BORA protein affects the susceptibility to the compound (PMID 16217747)
- CABYR protein affects the susceptibility to the compound (PMID 16217747)
- CAMK1 protein affects the susceptibility to the compound (PMID 16217747)
- CAMSAP2 protein affects the susceptibility to the compound (PMID 16217747)
- benzoylcarbonyl-aspartyl-glutamyl-valyl-aspartyl-fluoromethyl ketone inhibits the reaction [the compound results in increased cleavage of CASP2 protein] (PMID 19812371)
- pifithrin promotes the reaction [the compound results in increased cleavage of CASP2 protein] (PMID 19812371)
- TP53 inhibits the reaction [the compound results in increased cleavage of CASP2 protein] (PMID 19812371)
- [Amlodipine co-treated with the compound] results in increased activity of CASP3 protein (PMID 16516327)
- chrysin inhibits the reaction [the compound results in increased activity of CASP3 protein] (PMID 20457140)
- TP53 inhibits the reaction [the compound results in increased activity of CASP3 protein] (PMID 19812371)
- CASP6 protein affects the susceptibility to the compound (PMID 16217747)
- [Amlodipine co-treated with the compound] results in increased activity of CASP7 protein (PMID 16516327)
- [Amlodipine co-treated with the compound] results in increased activity of CASP8 protein (PMID 16516327)
- chrysin inhibits the reaction [the compound results in increased activity of CASP8 protein] (PMID 20457140)
- CAT protein affects the susceptibility to the compound (PMID 16217747)
- CAVIN1 protein affects the susceptibility to the compound (PMID 16217747)
- CCNB2 protein affects the susceptibility to the compound (PMID 16217747)
- CCNF protein affects the susceptibility to the compound (PMID 16217747)
- CCNG2 protein affects the susceptibility to the compound (PMID 16217747)
- CD24 protein affects the susceptibility to the compound (PMID 16217747)
- CDH1 protein affects the susceptibility to the compound (PMID 16217747)
- [N-(oxo-5,6-dihydrophenanthridin-2-yl)-N,N-dimethylacetamide hydrochloride co-treated with the compound] results in increased expression of CDKN1A protein (PMID 23376119, 25667043)
- N-(oxo-5,6-dihydrophenanthridin-2-yl)-N,N-dimethylacetamide hydrochloride inhibits the reaction [the compound promotes the reaction [TP53 protein binds to CDKN1A promoter]] (PMID 25667043)
- N-(oxo-5,6-dihydrophenanthridin-2-yl)-N,N-dimethylacetamide hydrochloride inhibits the reaction [the compound results in increased expression of CDKN1A mRNA] (PMID 25667043)
- the compound promotes the reaction [TP53 protein binds to CDKN1A promoter] (PMID 25667043)
- CDKN1C protein affects the susceptibility to the compound (PMID 16217747)
- CENPU protein affects the susceptibility to the compound (PMID 16217747)
- CITED2 protein affects the susceptibility to the compound (PMID 16217747)
- CKAP2 protein affects the susceptibility to the compound (PMID 16217747)
- CLCN3 protein affects the susceptibility to the compound (PMID 16217747)
- COL15A1 mRNA results in decreased susceptibility to the compound (PMID 25199881)
- COL1A2 mRNA results in increased susceptibility to the compound (PMID 25199881)
- COL3A1 mRNA results in decreased susceptibility to the compound (PMID 25199881)
- COL5A2 mRNA results in decreased susceptibility to the compound (PMID 25199881)
- COL6A1 protein affects the susceptibility to the compound (PMID 16217747)
- COL6A2 protein affects the susceptibility to the compound (PMID 16217747)
- COX17 protein affects the susceptibility to the compound (PMID 16217747)
- CRYBG1 protein affects the susceptibility to the compound (PMID 16217747)
- CSF2RA protein affects the susceptibility to the compound (PMID 16217747)
- CSTF2T protein affects the susceptibility to the compound (PMID 16217747)
- CSTPP1 protein affects the susceptibility to the compound (PMID 16217747)
- acetyl-aspartyl-glutamyl-valyl-aspartal inhibits the reaction [the compound results in increased cleavage of CTNNB1 protein] (PMID 20457140)
- chrysin inhibits the reaction [the compound results in increased cleavage of CTNNB1 protein] (PMID 20457140)
- CTSL protein affects the susceptibility to the compound (PMID 16217747)
- CUL4A protein affects the susceptibility to the compound (PMID 16217747)
- CYB5A protein affects the susceptibility to the compound (PMID 16217747)
- DCN mRNA results in decreased susceptibility to the compound (PMID 25199881)
- DDIT4 protein affects the susceptibility to the compound (PMID 16217747)
- DKK3 protein affects the susceptibility to the compound (PMID 16217747)
- DLC1 protein affects the susceptibility to the compound (PMID 16217747)
- DRAP1 protein affects the susceptibility to the compound (PMID 16217747)
- DSE protein affects the susceptibility to the compound (PMID 16217747)
- DSP protein affects the susceptibility to the compound (PMID 16217747)
- DUSP3 protein affects the susceptibility to the compound (PMID 16217747)
- DZIP1 protein affects the susceptibility to the compound (PMID 16217747)
- EGFL6 mRNA results in decreased susceptibility to the compound (PMID 25199881)
- [RTKI cpd results in decreased activity of EGFR protein] which results in decreased susceptibility to the compound (PMID 15923621)
- EIF5A protein affects the susceptibility to the compound (PMID 16217747)
- ELL3 protein affects the susceptibility to the compound (PMID 16217747)
- ENOPH1 protein affects the susceptibility to the compound (PMID 16217747)
- the compound inhibits the reaction [sodium arsenite results in increased expression of EPAS1 protein] (PMID 30090327)
- EPCAM protein affects the susceptibility to the compound (PMID 16217747)
- ERBB3 protein affects the susceptibility to the compound (PMID 16217747)
- the compound inhibits the reaction [Estradiol results in increased activity of ESR1 protein] (PMID 30818834)
- the compound inhibits the reaction [Estradiol results in increased activity of ESR2 protein] (PMID 30818834)
- ESRP1 protein affects the susceptibility to the compound (PMID 16217747)
- the compound inhibits the reaction [PPARGC1A protein results in increased activity of ESRRA protein] (PMID 30818834)
- the compound inhibits the reaction [XCT790 results in decreased activity of ESRRA protein] (PMID 30818834)
- EVA1B protein affects the susceptibility to the compound (PMID 16217747)
- EZH2 protein affects the susceptibility to the compound (PMID 16217747)
- FAM111A protein affects the susceptibility to the compound (PMID 16217747)
- FAM171A1 protein affects the susceptibility to the compound (PMID 16217747)
- FANCI protein affects the susceptibility to the compound (PMID 16217747)
- FANCL protein affects the susceptibility to the compound (PMID 16217747)
- FDFT1 protein affects the susceptibility to the compound (PMID 16217747)
- FERMT2 protein affects the susceptibility to the compound (PMID 16217747)
- FGD1 protein affects the susceptibility to the compound (PMID 16217747)
- FGF2 protein affects the susceptibility to the compound (PMID 16217747)
- FHL1 protein affects the susceptibility to the compound (PMID 16217747)
- FIG4 protein affects the susceptibility to the compound (PMID 16217747)
- FJX1 protein affects the susceptibility to the compound (PMID 16217747)
- FLNC protein affects the susceptibility to the compound (PMID 16217747)
- FOS mutant form inhibits the reaction [the compound results in increased expression of TREX1 mRNA] (PMID 23578789)
- FOXD1 protein affects the susceptibility to the compound (PMID 16217747)
- FRMD4A protein affects the susceptibility to the compound (PMID 16217747)
- FTH1 protein affects the susceptibility to the compound (PMID 16217747)
- FUCA1 protein affects the susceptibility to the compound (PMID 16217747)
- GALNT1 protein affects the susceptibility to the compound (PMID 16217747)
- GALNT3 protein affects the susceptibility to the compound (PMID 16217747)
- GCA protein affects the susceptibility to the compound (PMID 16217747)
- GCH1 protein affects the susceptibility to the compound (PMID 16217747)
- GJA1 protein affects the susceptibility to the compound (PMID 16217747)
- GMDS protein affects the susceptibility to the compound (PMID 16217747)
- GPC3 mRNA results in increased susceptibility to the compound (PMID 25199881)
- GPSM2 protein affects the susceptibility to the compound (PMID 16217747)
- GSPT2 protein affects the susceptibility to the compound (PMID 16217747)
- GTF2I protein affects the susceptibility to the compound (PMID 16217747)
- [veliparib co-treated with the compound] results in increased expression of H2AX protein (PMID 21795476)
- H2AZ2 protein affects the susceptibility to the compound (PMID 16217747)
- HADH protein affects the susceptibility to the compound (PMID 16217747)
- HDAC9 protein affects the susceptibility to the compound (PMID 16217747)
- the compound inhibits the reaction [Cisplatin affects the localization of HIF1A protein] (PMID 20935474)
- the compound inhibits the reaction [Cisplatin promotes the reaction [HIF1A protein binds to VEGFA promoter]] (PMID 20935474)
- HMCN1 mRNA results in increased susceptibility to the compound (PMID 25199881)
- HMGA1 protein affects the susceptibility to the compound (PMID 16217747)
- HMGA2 protein affects the susceptibility to the compound (PMID 16217747)
- HMGB1 protein affects the susceptibility to the compound (PMID 16217747)
- HMGB2 protein affects the susceptibility to the compound (PMID 16217747)
- HMGCS1 protein affects the susceptibility to the compound (PMID 16217747)
- HMGN3 protein affects the susceptibility to the compound (PMID 16217747)
- HNRNPDL protein affects the susceptibility to the compound (PMID 16217747)
- HOXB2 protein affects the susceptibility to the compound (PMID 16217747)
- HSPA2 protein affects the susceptibility to the compound (PMID 16217747)
- HTATIP2 protein affects the susceptibility to the compound (PMID 16217747)
- IGFBP3 protein affects the susceptibility to the compound (PMID 16217747)
- IGFBP7 protein affects the susceptibility to the compound (PMID 16217747)
- IL1RAPL1 protein affects the susceptibility to the compound (PMID 16217747)
- INHBA protein affects the susceptibility to the compound (PMID 16217747)
- INSIG1 protein affects the susceptibility to the compound (PMID 16217747)
- ISG15 protein affects the susceptibility to the compound (PMID 16217747)
- ITGA1 mRNA results in increased susceptibility to the compound (PMID 25199881)
- ITGA5 protein affects the susceptibility to the compound (PMID 16217747)
- ITGB1BP3 mRNA results in decreased susceptibility to the compound (PMID 25199881)
- JPT2 protein affects the susceptibility to the compound (PMID 16217747)
- JUN mutant form inhibits the reaction [the compound results in increased expression of TREX1 mRNA] (PMID 23578789)
- the compound promotes the reaction [JUN protein binds to TREX1 promoter] (PMID 23578789)
- KCNMA1 protein affects the susceptibility to the compound (PMID 16217747)
- KCTD3 protein affects the susceptibility to the compound (PMID 16217747)
- KMT5B protein affects the susceptibility to the compound (PMID 16217747)
- KRT19 protein affects the susceptibility to the compound (PMID 16217747)
- KRT23 mRNA results in increased susceptibility to the compound (PMID 25199881)
- LAMA2 mRNA results in increased susceptibility to the compound (PMID 25199881)
- LAMC1 protein affects the susceptibility to the compound (PMID 16217747)
- LARP6 protein affects the susceptibility to the compound (PMID 16217747)
- LEPR protein affects the susceptibility to the compound (PMID 16217747)
- LIMK2 protein affects the susceptibility to the compound (PMID 16217747)
- LIN7C protein affects the susceptibility to the compound (PMID 16217747)
- LOXL2 protein affects the susceptibility to the compound (PMID 16217747)
- LTBP2 protein affects the susceptibility to the compound (PMID 16217747)
- LUM mRNA results in decreased susceptibility to the compound (PMID 25199881)
- MACF1 protein affects the susceptibility to the compound (PMID 16217747)
- MAGED1 protein affects the susceptibility to the compound (PMID 16217747)
- MATN2 mRNA results in decreased susceptibility to the compound (PMID 25199881)
- MBD4 protein affects the susceptibility to the compound (PMID 16217747)
- MBP protein affects the susceptibility to the compound (PMID 16217747)
- MCTP2 protein affects the susceptibility to the compound (PMID 16217747)
- [N-(oxo-5,6-dihydrophenanthridin-2-yl)-N,N-dimethylacetamide hydrochloride co-treated with the compound] results in decreased expression of MDM2 protein (PMID 23376119)
- MEST protein affects the susceptibility to the compound (PMID 16217747)
- MKNK2 protein affects the susceptibility to the compound (PMID 16217747)
- MMP1 protein affects the susceptibility to the compound (PMID 16217747)
- MOK protein affects the susceptibility to the compound (PMID 16217747)
- MPZL2 protein affects the susceptibility to the compound (PMID 16217747)
- MRPL57 protein affects the susceptibility to the compound (PMID 16217747)
- MSMO1 protein affects the susceptibility to the compound (PMID 16217747)
- the compound inhibits the reaction [Cisplatin results in increased phosphorylation of MTOR protein] (PMID 20935474)
- MTUS1 protein affects the susceptibility to the compound (PMID 16217747)
- MYO1D protein affects the susceptibility to the compound (PMID 16217747)
- NAB1 protein affects the susceptibility to the compound (PMID 16217747)
- NCAPH protein affects the susceptibility to the compound (PMID 16217747)
- NIBAN1 protein affects the susceptibility to the compound (PMID 16217747)
- NMT2 protein affects the susceptibility to the compound (PMID 16217747)
- NOC3L protein affects the susceptibility to the compound (PMID 16217747)
- the compound inhibits the reaction [Chenodeoxycholic Acid results in increased activity of NR1H4 protein] (PMID 30818834)

Compound: Topotecan (MeSH D019772)
